Left side:
- (S)-eriodictyol [eriodictyol]: CHEBI:28412; formula C15H12O6, charge 0; SMILES O=C1C[C@@H](c2ccc(O)c(O)c2)Oc2cc(O)cc(O)c21
- S-adenosyl-L-methionine [S-adenosyl-L-methionine zwitterion]: CHEBI:59789; formula C15H23N6O5S, charge 1; SMILES C[S+](CC[C@H]([NH3+])C(=O)[O-])C[C@H]1O[C@@H](n2cnc3c(N)ncnc32)[C@H](O)[C@@H]1O
Right side:
- (S)-homoeriodictyol [homoeriodictyol]: CHEBI:74960; formula C16H14O6, charge 0; SMILES COc1cc([C@@H]2CC(=O)c3c(O)cc(O)cc3O2)ccc1O
- S-adenosyl-L-homocysteine [S-adenosyl-L-homocysteine zwitterion]: CHEBI:57856; formula C14H20N6O5S, charge 0; SMILES Nc1ncnc2c1ncn2[C@@H]1O[C@H](CSCC[C@H]([NH3+])C(=O)[O-])[C@@H](O)[C@H]1O
- H(+) [hydron]: CHEBI:15378; formula H, charge 1; SMILES [H+]
Reaction SMILES (left to right): O=C1C[C@@H](C2=CC=C(O)C(O)=C2)OC2=CC(O)=CC(O)=C12.C[S+](CC[C@H]([NH3+])C(=O)[O-])C[C@H]1O[C@@H](N2C=NC3=C2N=CN=C3N)[C@H](O)[C@@H]1O>>COC1=CC([C@@H]2CC(=O)C3=C(C=C(O)C=C3O)O2)=CC=C1O.NC1=NC=NC2=C1N=CN2[C@@H]1O[C@H](CSCC[C@H]([NH3+])C(=O)[O-])[C@@H](O)[C@H]1O.[H+]
Status: approved, chemically balanced.

Literature: PMID:16412485, PMID:23906843

These participants make up RHEA:60948: (S)-eriodictyol + S-adenosyl-L-methionine = (S)-homoeriodictyol + S-adenosyl-L-homocysteine + H(+)
Gene Ontology function: GO:0102761 eriodictyol 3'-O-methyltransferase activity
Cross-references: MetaCyc RXN-7753; KEGG R08012
